Decrease, Cardiac contractility leads to Decrease, Cardiac ejection fraction
Key event relationship 1758, AOP-Wiki
Upstream event: Decrease, Cardiac contractility
Downstream event: Decrease, Cardiac ejection fraction

Part of:
- L-type calcium channel blockade leading to heart failure via decrease in cardiac contractility (AOP 261)